2,3,7,8-tetrabromodibenzo-4-dioxin
Homo sapiens, Comparative Toxicogenomics Database, MeSH C066841

2,3,7,8-tetrabromodibenzo-4-dioxin results in decreased expression of mRNA:
- CYP11A1, CYP17A1, CYP21A2, HSD17B4 (PMID 17447562)

2,3,7,8-tetrabromodibenzo-4-dioxin results in increased expression of mRNA:
- CYP11B2, HSD3B2 (PMID 17447562)
